Curated chemical-gene interactions, Comparative Toxicogenomics Database (part 1 of 2)
Organism: Rattus norvegicus

The compound results in increased expression of mRNA:
- A2m, Ace, Acta1, Actg2, Adamts1, Adm, Adrb2, Aqp1, Bcl2l1, Bmp2, Bmp6, Btg2, Ccn3, Cd36, Cd59b, Cdo1, Ceacam4, Cebpb, Cebpd, Cp, Cpt1a, Crispld2, Csrp2, Csrp3, Ctss, Cyp2d4, Dcxr, Ddt, Dpep1, Eef2k, Efemp1, Egln3, Fbn2, Flt1, Fmo1, Fstl3, Gal, Gas6, Gcnt1, Gja5, Glul, Gpx3, Grk5, Gsta3, Gstm2, Hmgcs2, Hs3st1, Hsd11b1, Hspb1, Hspb6, Htr2a, Igf1, Igfbp6, Il15, Irs3, Itga8, Itgb1bp2, Kcnj5, Klf9, Lpar1, Mgst2, Mt1a, Mustn1, Myh11, Ndrg2, Nfkbia, Omd, Orm1, Oplah, Pdlim5, Pdlim7, Pfkl, Pim3, Pla1a, Podxl, Ptgds, Ptgs1, Ptgs2, Qsox1, Rapgef4, Rgcc, Rhoj, Sdc4, Selenop, Serpina3n, Sgk1, Slc2a1, Slc2a4, Smarcd2, Sorbs2, Sult1a1, Synm, Tcf21, Tf, Tgm2, Tinagl1, Tpd52l1, Trhr, Trim54, Tspo, Zfp36 (PMID 15755911)
- Cyp1a2, Cyp2a2, Cyp2b1, Cyp2c11, Cyp2d2, Cyp2e1, Cyp3a23-3a1 (PMID 35301062)
- Cebpa, Nr3c1 (PMID 30423288)
- Mir421, Nr3c2 (PMID 38759937)
- Mt1a, Tsc22d3 (PMID 31520820)
- Casp3 (PMID 27988398)
- Crh (PMID 26821211)
- Dnmt3a (PMID 37972751)
- Gad1 (PMID 32437893)
- Hdac7 (PMID 31306741)
- Il1b (PMID 28782715)
- Kcnh2 (PMID 18835572)
- Nppa (PMID 16533503)
- Ntrk3 (PMID 18363858)
- Tnfrsf11b (PMID 29981921)
- Tnfsf11 (PMID 17476578)

The compound results in decreased expression of mRNA:
- Aldh18a1, Angptl2, Asns, Atp1a3, Atp6v1g1, Aurkb, Bex1, Capn6, Cars1, Casp12, Casp4, Ccl2, Ccnb1, Ccnd2, Cd200, Cdc20, Cdca3l1, Cdk1, Cdkn2a, Cks2, Ddit3, Dpt, Ecrg4, Ezh2, Fabp3, Fbln2, Foxs1, Fxyd6, Gatm, Glt8d1, Grem1, Hmgb2, Hmgn2, Hnrnpa1, Ier3, Igfbp5, Il1rl1, Itga1, Kif15, Kifc1, Lmnb1, Maged2, Mb, Mcm3, Mcm4, Mcm6, Mcm7, Me1, Melk, Mmp12, Ncapd2, Ncaph2, Npy, P3h1, Pck2, Pcna, Pfn2, Plk1, Plk2, Plk4, Ppp2r2b, Prim1, Ptpn3, Pttg1, Rbp1, Reg3b, Rfc3, Rfc4, Rpa2, Rrm1, Scd, Sdc1, Sdc2, Sox4, Stmn1, Tcp1, Tk1, Tnc, Top2a, Tpbg, Tubb5, Ube2c, Vcan, Wars1, Xpo1 (PMID 15755911)
- Acan, Col2a1, Smad2, Smad3, Sox9, Tgfb1, Tgfbr1 (PMID 29660438)
- Agtr1a, Agtr2, Alpl, Bglap, Dnmt3a, Runx2, Spp1 (PMID 30423288)
- Bdnf, Mfn1, Mfn2, Sod1, Sod2 (PMID 22244747)
- Klf4, Nphs1, Wt1 (PMID 31306741)
- Akt1, Igf1r (PMID 29966748)
- Avp, Crh (PMID 32437893)
- Crhr1 (PMID 18363858)
- Igf1 (PMID 29343424)
- Star (PMID 37972751)
- Tnfrsf11b (PMID 17476578)
- Tnfsf11 (PMID 29981921)

The compound results in decreased expression of protein:
- Ccnd1, Ccne1, Cdk2, Cdk4, Igf1, Igf1r (PMID 12807724)
- Col2a1, Smad2, Sox9, Tgfbr1 (PMID 32663519)
- Ccnb1, Ccnd2, Pcna (PMID 15755911)
- Klf4, Nphs1, Wt1 (PMID 31306741)
- Acan, Sqstm1 (PMID 38759937)
- Agtr2, Star (PMID 37972751)
- Bcl2 (PMID 29625166)
- Ngf (PMID 32733244)
- Nrg1 (PMID 36559001)
- Sod2 (PMID 24667322)

The compound results in increased expression of protein:
- Bcl2l1, Gsta3, Gstm2, Hspb1, Ptgs1, Ptgs2 (PMID 15755911)
- Calca, Crh, Il1b, Slc18a3, Slc22a8, Tnf (PMID 32733244)
- Cyp2b1, Cyp2e1, Cyp3a23-3a1 (PMID 35301062)
- Hdac7, Nr3c1 (PMID 31306741)
- Bax (PMID 29625166)
- Cdkn1b (PMID 12807724)
- Dnmt3a (PMID 37972751)
- H2ax (PMID 38259729)
- Pde2a (PMID 22850435)
- Tsc22d3 (PMID 24480152)

The compound affects the expression of mRNA:
- Bax, Bcl2 (PMID 27988398)
- C3, Fabp7 (PMID 18363858)
- Crh (PMID 7816204)

The compound results in decreased activity of protein:
- Cdk2, Cdk4 (PMID 12807724)
- Cs, Sod2 (PMID 22244747)
- Slc22a3 (PMID 12181285)

The compound results in increased phosphorylation of protein:
- Mapk1, Mapk3 (PMID 19175364)
- Map3k7 (PMID 29625166)

The compound affects the localization of protein:
- Apex1 (PMID 38259729)
- Nr3c1 (PMID 18650268)

The compound affects the expression of protein:
- Bdnf (PMID 32733244)
- Cdkn1a (PMID 12807724)

The compound results in increased cleavage of protein:
- Casp3, Casp8 (PMID 29625166)

The compound results in increased activity of protein:
- Faah (PMID 26821211)
- Tdo2 (PMID 7306070)

The compound results in decreased phosphorylation of protein:
- Mapk1, Mapk3 (PMID 29343424)

The compound results in decreased methylation of promoter:
- Ace (PMID 30423288)

The compound binds to protein:
- Ar (PMID 14565775)

The compound results in increased lipidation of protein:
- Map1lc3b (PMID 38759937)

The compound results in decreased secretion of protein:
- Pomc (PMID 3015567)

Interactions in context:
- [the compound co-treated with oleoyl-estrone] affects the expression of ACACA mRNA (PMID 19545626)
- 3-methyladenine promotes the reaction [the compound results in decreased expression of ACAN protein] (PMID 38759937)
- bafilomycin A1 promotes the reaction [the compound results in decreased expression of ACAN protein] (PMID 38759937)
- Mifepristone inhibits the reaction [the compound results in decreased expression of ACAN mRNA] (PMID 32663519)
- MIR421 affects the reaction [the compound results in decreased expression of ACAN protein] (PMID 38759937)
- Sirolimus inhibits the reaction [the compound results in decreased expression of ACAN protein] (PMID 38759937)
- Mifepristone inhibits the reaction [the compound results in increased expression of ACE mRNA] (PMID 30423288)
- [the compound co-treated with oleoyl-estrone] affects the expression of ACLY mRNA (PMID 19545626)
- Mifepristone inhibits the reaction [the compound results in increased expression of AGTR1A mRNA] (PMID 30423288)
- Mifepristone inhibits the reaction [the compound results in decreased expression of AGTR2 mRNA] (PMID 37972751)
- Mifepristone inhibits the reaction [the compound results in decreased expression of AGTR2 protein] (PMID 37972751)
- Mifepristone inhibits the reaction [the compound results in increased expression of AGTR2 mRNA] (PMID 30423288)
- Enalapril inhibits the reaction [the compound results in decreased expression of ALPL mRNA] (PMID 30423288)
- [the compound co-treated with Ethanol] affects the localization of APEX1 protein (PMID 38259729)
- Estradiol inhibits the reaction [the compound results in increased expression of BAX protein] (PMID 29625166)
- Estradiol promotes the reaction [Testosterone inhibits the reaction [the compound results in increased expression of BAX protein]] (PMID 29625166)
- so-ochim-tang-gamibang affects the reaction [the compound affects the expression of BAX mRNA] (PMID 27988398)
- Testosterone inhibits the reaction [the compound results in increased expression of BAX protein] (PMID 29625166)
- Testosterone promotes the reaction [Estradiol inhibits the reaction [the compound results in increased expression of BAX protein]] (PMID 29625166)
- Estradiol inhibits the reaction [the compound results in decreased expression of BCL2 protein] (PMID 29625166)
- Estradiol promotes the reaction [Testosterone inhibits the reaction [the compound results in decreased expression of BCL2 protein]] (PMID 29625166)
- so-ochim-tang-gamibang affects the reaction [the compound affects the expression of BCL2 mRNA] (PMID 27988398)
- Testosterone inhibits the reaction [the compound results in decreased expression of BCL2 protein] (PMID 29625166)
- Testosterone promotes the reaction [Estradiol inhibits the reaction [the compound results in decreased expression of BCL2 protein]] (PMID 29625166)
- BCL2L1 protein affects the reaction [the compound results in decreased susceptibility to Doxorubicin] (PMID 24480152)
- [the compound results in increased expression of BCL2L1 protein] which results in decreased susceptibility to Doxorubicin (PMID 15755911)
- JUN protein affects the reaction [the compound results in increased expression of BCL2L1 mRNA] (PMID 26915917)
- Mifepristone inhibits the reaction [the compound results in increased expression of BCL2L1 protein] (PMID 15755911)
- O-1602 compound affects the reaction [the compound affects the expression of BDNF protein] (PMID 32733244)
- so-ochim-tang-gamibang inhibits the reaction [the compound results in decreased expression of BDNF mRNA] (PMID 27988398)
- Enalapril inhibits the reaction [the compound results in decreased expression of BGLAP mRNA] (PMID 30423288)
- CALCA protein results in increased abundance of the compound (PMID 12639925)
- O-1602 compound inhibits the reaction [the compound results in increased expression of CALCA protein] (PMID 32733244)
- astressin B inhibits the reaction [CARTPT protein results in increased abundance of the compound] (PMID 15271883)
- CARTPT protein results in increased abundance of the compound (PMID 15271883)
- the compound inhibits the reaction [Deoxyglucose results in increased activity of CASP3 protein] (PMID 15755911)
- the compound inhibits the reaction [Doxorubicin results in increased activity of CASP3 protein] (PMID 15755911, 26915917)
- the compound inhibits the reaction [Palmitates results in increased activity of CASP3 protein] (PMID 15755911)
- Estradiol inhibits the reaction [the compound results in increased cleavage of CASP3 protein] (PMID 29625166)
- Estradiol promotes the reaction [Testosterone inhibits the reaction [the compound results in increased cleavage of CASP3 protein]] (PMID 29625166)
- Mifepristone inhibits the reaction [the compound inhibits the reaction [Doxorubicin results in increased activity of CASP3 protein]] (PMID 15755911, 26915917)
- so-ochim-tang-gamibang inhibits the reaction [the compound results in increased expression of CASP3 mRNA] (PMID 27988398)
- Testosterone inhibits the reaction [the compound results in increased cleavage of CASP3 protein] (PMID 29625166)
- Testosterone promotes the reaction [Estradiol inhibits the reaction [the compound results in increased cleavage of CASP3 protein]] (PMID 29625166)
- Estradiol inhibits the reaction [the compound results in increased cleavage of CASP8 protein] (PMID 29625166)
- Estradiol promotes the reaction [Testosterone inhibits the reaction [the compound results in increased cleavage of CASP8 protein]] (PMID 29625166)
- Testosterone inhibits the reaction [the compound results in increased cleavage of CASP8 protein] (PMID 29625166)
- Testosterone promotes the reaction [Estradiol inhibits the reaction [the compound results in increased cleavage of CASP8 protein]] (PMID 29625166)
- the compound promotes the reaction [Isoflurophate results in increased expression of CCL2 mRNA] (PMID 28782715)
- Ethanol affects the reaction [the compound results in decreased expression of CCND1 protein] (PMID 38259729)
- the compound promotes the reaction [CDKN1A protein binds to CDK2 protein] (PMID 12807724)
- the compound inhibits the reaction [CDKN1A protein binds to CDK4 protein] (PMID 12807724)
- the compound promotes the reaction [CDKN1B protein binds to CDK4 protein] (PMID 12807724)
- CEBPB protein affects the reaction [the compound results in increased expression of PTGS2 mRNA] (PMID 18650268)
- CEBPB protein affects the reaction [the compound results in increased expression of PTGS2 protein] (PMID 18650268)
- the compound promotes the reaction [CEBPB protein binds to PTGS2 promoter] (PMID 18650268)
- Mifepristone inhibits the reaction [the compound results in decreased expression of COL2A1 mRNA] (PMID 32663519)
- Astemizole inhibits the reaction [the compound inhibits the reaction [CRH protein results in increased secretion of Adrenocorticotropic Hormone]] (PMID 18835572)
- the compound affects the reaction [Nitroprusside results in increased secretion of CRH protein] (PMID 3015567)
- the compound inhibits the reaction [CRH protein results in increased secretion of Adrenocorticotropic Hormone] (PMID 18835572)
- E 4031 inhibits the reaction [the compound inhibits the reaction [CRH protein results in increased secretion of Adrenocorticotropic Hormone]] (PMID 18835572)
- O-1602 compound inhibits the reaction [the compound results in increased expression of CRH protein] (PMID 32733244)
- the compound promotes the reaction [Ethanol results in increased expression of CYP1A2 mRNA] (PMID 35301062)
- the compound promotes the reaction [Ethanol results in increased expression of CYP2B1 protein] (PMID 35301062)
- the compound promotes the reaction [Ethanol results in increased expression of CYP3A23-3A1 mRNA] (PMID 35301062)
- Mifepristone inhibits the reaction [the compound results in increased expression of DNMT3A mRNA] (PMID 37972751)
- EDN1 results in increased secretion of the compound (PMID 1659878)
- EDN2 results in increased secretion of the compound (PMID 1659878)
- EDN3 results in increased secretion of the compound (PMID 1659878)
- antalarmin inhibits the reaction [the compound results in increased activity of FAAH protein] (PMID 26821211)
- [the compound co-treated with oleoyl-estrone] affects the expression of FASN mRNA (PMID 19545626)
- [Ethanol co-treated with the compound] results in increased expression of GFAP protein (PMID 38259729)
- [Ethanol co-treated with the compound] results in increased expression of H2AX protein (PMID 38259729)
- HDAC7 protein affects the reaction [the compound results in decreased expression of KLF4 mRNA] (PMID 31306741)
- HDAC7 protein affects the reaction [the compound results in decreased expression of KLF4 protein] (PMID 31306741)
- HDAC7 protein affects the reaction [the compound results in decreased expression of NPHS1 mRNA] (PMID 31306741)
- HDAC7 protein affects the reaction [the compound results in decreased expression of NPHS1 protein] (PMID 31306741)
- Mifepristone inhibits the reaction [the compound results in increased expression of HDAC7 mRNA] (PMID 31306741)
- Mifepristone inhibits the reaction [the compound results in increased expression of HDAC7 protein] (PMID 31306741)
- HSD11B1 protein results in increased chemical synthesis of the compound (PMID 23814014)
- HSD11B1 protein results in increased oxidation of the compound (PMID 26859423)
- [HSD11B1 protein results in increased oxidation of the compound] which results in increased chemical synthesis of 11-dehydrocorticosterone (PMID 26859423)
- [HSD11B1 protein results in increased reduction of 11-dehydrocorticosterone] which results in increased chemical synthesis of the compound (PMID 26859423)
- Resveratrol inhibits the reaction [HSD11B1 protein results in increased chemical synthesis of the compound] (PMID 23814014)
- Ziram inhibits the reaction [[HSD11B1 protein results in increased reduction of 11-dehydrocorticosterone] which results in increased chemical synthesis of the compound] (PMID 26859423)
- Betamethasone inhibits the reaction [HSD11B2 protein affects the metabolism of the compound] (PMID 19490994)
- Dexamethasone inhibits the reaction [HSD11B2 protein affects the metabolism of the compound] (PMID 19490994)
- HSD11B2 protein affects the metabolism of the compound (PMID 19490994)
- [HSD11B2 protein results in increased metabolism of the compound] which results in increased chemical synthesis of 11-dehydrocorticosterone (PMID 32243540)
- HSD11B2 protein results in increased oxidation of the compound (PMID 26859423)
- [HSD11B2 protein results in increased oxidation of the compound] which results in increased chemical synthesis of 11-dehydrocorticosterone (PMID 26859423)
- Ziram inhibits the reaction [HSD11B2 protein results in increased oxidation of the compound] (PMID 26859423)
- Ziram inhibits the reaction [[HSD11B2 protein results in increased oxidation of the compound] which results in increased chemical synthesis of 11-dehydrocorticosterone] (PMID 26859423)
- [alpha-cyano-(3,4-dihydroxy)-N-benzylcinnamide results in decreased activity of JAK2 protein] inhibits the reaction [HTR2A protein results in increased secretion of the compound] (PMID 19304867)
- HTR2A protein results in increased secretion of the compound (PMID 19304867)
- [Ketanserin binds to and results in decreased activity of HTR2A protein] inhibits the reaction [Methamphetamine results in increased secretion of the compound] (PMID 19879056)
- 2-(2-chloro-4-iodophenylamino)-N-cyclopropylmethoxy-3,4-difluoro-5-bromobenzamide inhibits the reaction [IGF1 protein inhibits the reaction [the compound results in decreased expression of IGF1 mRNA]] (PMID 29343424, 29343424)
- 2-(2-chloro-4-iodophenylamino)-N-cyclopropylmethoxy-3,4-difluoro-5-bromobenzamide inhibits the reaction [IGF1 protein inhibits the reaction [the compound results in decreased expression of PCNA mRNA]] (PMID 29343424)
- 2-(2-chloro-4-iodophenylamino)-N-cyclopropylmethoxy-3,4-difluoro-5-bromobenzamide inhibits the reaction [IGF1 protein inhibits the reaction [the compound results in decreased phosphorylation of MAPK1 protein]] (PMID 29343424)
- 2-(2-chloro-4-iodophenylamino)-N-cyclopropylmethoxy-3,4-difluoro-5-bromobenzamide inhibits the reaction [IGF1 protein inhibits the reaction [the compound results in decreased phosphorylation of MAPK3 protein]] (PMID 29343424)
- IGF1 protein inhibits the reaction [the compound results in decreased expression of IGF1 mRNA] (PMID 29343424, 29343424)
- IGF1 protein inhibits the reaction [the compound results in decreased expression of PCNA mRNA] (PMID 29343424)
- IGF1 protein inhibits the reaction [the compound results in decreased phosphorylation of MAPK1 protein] (PMID 29343424)
- IGF1 protein inhibits the reaction [the compound results in decreased phosphorylation of MAPK3 protein] (PMID 29343424)
- [IGF2R protein co-treated with IGF1R protein] affects the reaction [IGF2 protein inhibits the reaction [the compound results in decreased expression of SOD2 protein]] (PMID 24667322)
- IGF2 protein inhibits the reaction [the compound results in decreased expression of SOD2 protein] (PMID 24667322)
- the compound promotes the reaction [Isoflurophate results in increased expression of IL1B mRNA] (PMID 28782715)
- IL1B protein results in increased secretion of the compound (PMID 10800959, 19458216)
- Ketorolac inhibits the reaction [IL1B protein results in increased secretion of the compound] (PMID 10800959)
- O-1602 compound inhibits the reaction [the compound results in increased expression of IL1B protein] (PMID 32733244)
- the compound inhibits the reaction [Isoflurophate results in increased expression of IL6 mRNA] (PMID 28782715)
- KLF4 protein inhibits the reaction [the compound results in decreased expression of NPHS1 mRNA] (PMID 31306741)
- KLF4 protein inhibits the reaction [the compound results in decreased expression of NPHS1 protein] (PMID 31306741)
- Mifepristone inhibits the reaction [the compound results in decreased expression of KLF4 mRNA] (PMID 31306741)
- Mifepristone inhibits the reaction [the compound results in decreased expression of KLF4 protein] (PMID 31306741)
- trichostatin A inhibits the reaction [the compound results in decreased expression of KLF4 mRNA] (PMID 31306741)
- trichostatin A inhibits the reaction [the compound results in decreased expression of KLF4 protein] (PMID 31306741)
- [the compound co-treated with Isoflurophate] results in increased expression of LIF mRNA (PMID 28782715)
- 3-methyladenine inhibits the reaction [the compound results in increased lipidation of MAP1LC3B protein] (PMID 38759937)
- bafilomycin A1 promotes the reaction [the compound results in increased lipidation of MAP1LC3B protein] (PMID 38759937)
- Sirolimus promotes the reaction [the compound results in increased lipidation of MAP1LC3B protein] (PMID 38759937)
- astragaloside VI inhibits the reaction [the compound results in decreased expression of and results in decreased phosphorylation of MAP2K1 protein] (PMID 36559001)
- the compound results in decreased expression of and results in decreased phosphorylation of MAP2K1 protein (PMID 36559001)
- 1,3-bis(4-hydroxyphenyl)-4-methyl-5-(4-(2-piperidinylethoxy)phenol)-1H-pyrazole inhibits the reaction [Estradiol inhibits the reaction [the compound results in increased phosphorylation of MAP3K7 protein]] (PMID 29625166)
- Estradiol inhibits the reaction [the compound results in increased phosphorylation of MAP3K7 protein] (PMID 29625166)
- Flutamide inhibits the reaction [Estradiol inhibits the reaction [the compound results in increased phosphorylation of MAP3K7 protein]] (PMID 29625166)
- Testosterone promotes the reaction [Estradiol inhibits the reaction [the compound results in increased phosphorylation of MAP3K7 protein]] (PMID 29625166)
- astragaloside VI inhibits the reaction [the compound results in decreased expression of and results in decreased phosphorylation of MAPK1 protein] (PMID 36559001)
- the compound results in decreased expression of and results in decreased phosphorylation of MAPK1 protein (PMID 36559001)
- Curcumin inhibits the reaction [the compound results in increased phosphorylation of MAPK1 protein] (PMID 19175364)
- astragaloside VI inhibits the reaction [the compound results in decreased expression of and results in decreased phosphorylation of MAPK3 protein] (PMID 36559001)
- the compound results in decreased expression of and results in decreased phosphorylation of MAPK3 protein (PMID 36559001)
- Curcumin inhibits the reaction [the compound results in increased phosphorylation of MAPK3 protein] (PMID 19175364)
- MC2R protein promotes the reaction [PRL protein results in increased secretion of the compound] (PMID 18609294)
- MC2R protein results in increased secretion of the compound (PMID 18609294)
- PRL protein promotes the reaction [MC2R protein results in increased secretion of the compound] (PMID 18609294)
- MECP2 affects the reaction [Lipopolysaccharides promotes the reaction [Ethanol results in increased secretion of the compound]] (PMID 25409090)
- MIR421 affects the reaction [the compound results in decreased expression of and results in decreased phosphorylation of MTOR protein] (PMID 38759937)
- MIR421 affects the reaction [the compound results in increased expression of NR3C2 mRNA] (PMID 38759937)
- the compound results in decreased expression of and results in decreased phosphorylation of MTOR protein (PMID 38759937)
- O-1602 compound inhibits the reaction [the compound results in decreased expression of NGF protein] (PMID 32733244)
- Mifepristone inhibits the reaction [the compound results in decreased expression of NPHS1 mRNA] (PMID 31306741)
- Mifepristone inhibits the reaction [the compound results in decreased expression of NPHS1 protein] (PMID 31306741)
- trichostatin A inhibits the reaction [the compound results in decreased expression of NPHS1 mRNA] (PMID 31306741)
- trichostatin A inhibits the reaction [the compound results in decreased expression of NPHS1 protein] (PMID 31306741)
- the compound promotes the reaction [Phenylephrine results in increased expression of NPPA mRNA] (PMID 16533503)
- the compound promotes the reaction [NR3C1 protein binds to PTGS2 promoter] (PMID 18650268)
- the compound promotes the reaction [[NR3C1 protein binds to TAT promoter] which results in increased expression of TAT mRNA] (PMID 22465009)
- Lead inhibits the reaction [the compound binds to NR3C1 protein] (PMID 16049266)
- [Mifepristone binds to and results in decreased activity of NR3C1 protein] inhibits the reaction [the compound results in increased expression of PTGS2 mRNA] (PMID 18650268)
- [Mifepristone binds to and results in decreased activity of NR3C1 protein] inhibits the reaction [the compound results in increased expression of PTGS2 protein] (PMID 18650268)
- Mifepristone inhibits the reaction [the compound promotes the reaction [NR3C1 protein binds to PTGS2 promoter]] (PMID 18650268)
- astragaloside VI inhibits the reaction [the compound results in decreased expression of NRG1 protein] (PMID 36559001)
- [the compound co-treated with Isoflurophate] results in increased expression of OSM mRNA (PMID 28782715)
- Mifepristone inhibits the reaction [the compound results in increased expression of PDE2A protein] (PMID 22850435)
- the compound inhibits the reaction [[Oxidopamine co-treated with Levodopa] results in increased expression of PDYN mRNA] (PMID 18687386)
- the compound inhibits the reaction [[Oxidopamine co-treated with Levodopa] results in increased expression of PENK mRNA] (PMID 18687386)
- Bromocriptine inhibits the reaction [POMC protein results in decreased secretion of the compound] (PMID 12742521)
- the compound inhibits the reaction [Nitroprusside results in increased secretion of POMC protein] (PMID 3015567)
- Cromolyn Sodium inhibits the reaction [POMC results in increased secretion of the compound] (PMID 1659878)
- Fulvestrant inhibits the reaction [nonylphenol promotes the reaction [POMC protein modified form results in increased secretion of the compound]] (PMID 20837582)
- Nitroprusside inhibits the reaction [POMC protein modified form results in increased secretion of the compound] (PMID 20837582)
- nonylphenol inhibits the reaction [Nitroprusside inhibits the reaction [POMC protein modified form results in increased secretion of the compound]] (PMID 20837582)
- nonylphenol promotes the reaction [POMC protein modified form results in increased secretion of the compound] (PMID 20837582)
- oxophenylarsine inhibits the reaction [POMC protein results in increased abundance of the compound] (PMID 10518784)
- pervanadate inhibits the reaction [POMC protein results in increased abundance of the compound] (PMID 10518784)
- POMC protein modified form results in increased secretion of the compound (PMID 20837582)

Compound: Corticosterone (MeSH D003345)
